A compound

Properties:
- Formula: C28H46O3
- Exact mass: 430.3447
- Mol weight: 430.663

Classification:
- Lipids > ST  Sterol lipids > ST01 Sterols > ST0103 Ergosterols and C24-methyl derivatives

Name of this compound: Stylisterol C
KEGG compound C14159

Cross-references:
- PubChem: 7846971
- ChEBI: 34985
- LIPIDMAPS: LMST01031212
- NIKKAJI: J2.131.240A
